Fosl2: innate immunity interactions
Curated in InnateDB. Organism: Mus musculus.

Fosl2 physically associates with Bcl11b gene (physical association; Bcl11b DNA). electrophoretic mobility supershift assay, epithelial cell, embryonic kidney cell line, PMID 22983707
Stat3 physically associates with Fosl2 gene (physical association). chromatin immunoprecipitation array, CD4-positive, alpha-beta T cell, spleen, PMID 20493732